Relations of Homo sapiens SLC15A3 in Comparative Toxicogenomics Database, through Pathway Commons
Gene-to-gene relations here were derived automatically, often by joining two papers through a shared chemical. They need not mean that one gene acts on the other.

SLC15A3 has its expression controlled by NOG [PMID 27188386].
SLC15A3 has its state changed by CXCL8 [PMID 25435355, 28238931]; HSPA1A [PMID 25435355, 31730894].
SLC15A3 is affected by Delta(9)-tetrahydrocannabinol [PMID 29691375]; S-(1,2-dichlorovinyl)-L-cysteine [PMID 35811015]; all-trans-retinoic acid [PMID 33167477]; aristolochic acid A [PMID 33212167]; benzene [PMID 19162166]; benzo[a]pyrene [PMID 22228805, 22316170, 25435355, 27901495]; dorsomorphin [PMID 27188386]; doxorubicin [PMID 29803840]; entinostat [PMID 27188386]; hydroquinone O-beta-D-glucopyranoside [PMID 17103032]; nickel atom [PMID 24768652, 25583101]; ozone [PMID 35430440]; paracetamol [PMID 29067470, 33387578]; temozolomide [PMID 31758290]; valproic acid [PMID 25979313, 29154799].